Pathway figure: Hedgehog Signaling Acts with the Temporal Cascade to Promote Neuroblast Cell Cycle Exit
Paper: Hedgehog Signaling Acts with the Temporal Cascade to Promote Neuroblast Cell Cycle Exit. Phing Chian Chai, et al. PLoS Biol. 2013 Feb;11(2):e1001494. PMC3582610, F9

Caption: (A) An early pulse of Cas at early larval stage primes the expression of hh in both NB and GMCs. The Hh ligand (unpublished data) acts in an autocrine and/or paracrine fashion to activate Hh signalling transduction in the NB. Among the outcomes of Hh signaling pathway activation in the context of postembryonic NB, grh expression is down-regulated and Pros moves into the nucleus, eventually leading to NB cell cycle exit at early pupal stage. The strength of Hh signaling activation is likely to be regulated PP4, which dampen Hh pathway activity by dephosphorylating Smo. svp probably constitutes a parallel pathway, which may or may not converge with cas→hh pathway at a point prior to the eventual NB cell cycle exit. Dotted lines and double question marks denote uncertainties while solid lines represent availability of experimental evidences. Triangular and diamond-shaped arrowheads imply positive and negative regulations respectively. This illustration is not drawn to scale. (B) Type I NB lineage trees at three different developmental stages, during which the expression of Grh (red), Cas (blue), Svp (yellow), Hh (green), and Elav (dark blue) are shown. The NB, GMC, and neuron are represented by circles with black, tan, and brown outlines, respectively. The green arrows show the autocrine/paracrine mode of Hh signaling during lineage progression.
